RPL2B (SGD:S000001280)
Organism: Saccharomyces cerevisiae S288C
Type: Gene Ontology causal activity model

Annotated activities:
- RPL2B acts in cytoplasmic translation [direct assay: PMID 18782943]
- RPL2B has structural constituent of ribosome [direct assay: PMID 18782943]
Other statements:
- RPL2B (part of cytosolic large ribosomal subunit) [direct assay: PMID 18782943]